Text mining of the figure suggests these Homo sapiens genes: CAD, INS, CA1, CALCA, RHEB, DEPTOR, MLST8

Caption: Macroautophagy is regulated by several signalling pathways. Macroautophagy is regulated by the mTOR pathway. The protein Ragulator in complex with v-ATPase and Rag can sense the level of intracellular amino acids. Under nutrient-rich condition, Ragulator activates RHEB, which activates mTORC1 composed of mTOR, PRAS40, mLST8 and Deptor. mTORC1 activation prevents macroautophagy initiation. mTOR can also be indirectly stimulated by insulin and other growth factors. The interaction of the latter with their receptors activates the PI3KCI/AKT axis relieving RHEB inhibition by TSC1/TSC2. RHEB can then activate mTORC1 and inhibit macroautophagy activation. The energetic level of the cell can be sensed by AMPK complex activated upon low ATP/AMP ratio. AMPK then activates TSC1/TSC2 and inhibits RHEB. In consequence, mTORC1 is inhibited thus favouring macroautophagy initiation. Macroautophagy is activated through the JNK1/Bcl-2/Beclin-1 pathway. Upon nutrient starvation, NOS activity, the kinase JNK1 is activated. The activation of JNK1 allows the dissociation of Bcl-2 and Beclin-1 and then permits the association of Beclin-1 with PI3KCIII and initiation of macroautophagy. IP3 and intracellular calcium regulate macroautophagy activity. Activation of AC, for example, downstream GPCR signalling, leads to the production of cAMP that will activate PLCε and then to the production of IP3 from phosphatidyl inositol diphosphate PIP2. IP3 can further be transformed into inositol and then back to PIP2. cAMP level increase can also be induced after inhibition of imidazoline 1 receptors. Binding of IP3 to its receptor expressed at the surface of ER leads to the release of Ca2+ stores. Both intracellular Ca2+ and Ca2+ imported from the extracellular milieu can activate calpain that will further lead to the production of cAMP. Calpain activity, high IP3 and inositol intracellular levels inhibit macroautophagy initiation. High Ca2+ levels have been shown to block phagosome–lysosome fusion, thereby preventing macroautophagy flux.
Paper: Pharmacological regulators of autophagy and their link with modulators of lupus disease. Frédéric Gros, et al. Br J Pharmacol. 2014 Oct;171(19):4337-4359. PMC4209143, F2
Pathway figure: Macroautophagy is regulated by several signalling pathways
